Pathway figure: Macrophage polarization regulates intervertebral disc degeneration by modulating cell proliferation, inflammation mediator secretion, and extracellular matrix metabolism
Paper: Macrophage polarization regulates intervertebral disc degeneration by modulating cell proliferation, inflammation mediator secretion, and extracellular matrix metabolism. Xiao-Chuan Li, et al. Front Immunol. 2022;13:922173. PMC9433570, F9
Text mining of the figure suggests these Homo sapiens genes: IL1B, NGF, RAP2C, PTPRK, KLHL9, CXCL6, EHF, ALDH3A1, CHI3L1, TNXB, CLEC3B, RRM2, KIF20A, UBE2C, CDC20, CCNB2, TFPI2, CXCL3, CCNB1

Caption: The role and potential mechanism of M1 and M2 macrophages in the process of IDD. Macrophages take part in IDD mainly in M1 and M2 polarization rather than macrophage themselves. Specifically, M1CM inhibits cell proliferation and exacerbates IVD degeneration, while M2CM promote cell proliferation and attenuates IDD development. A total of 1038 DEGs were identified in M1CM treated NPCs, and 1905 DEGs in the M2CM group. Cell cycle was the most significant pathway enriched in KEGG enrichment, and organelle fission, nuclear division, and chromosome segregation were highly enriched in GO functional enrichment in both treatment NPCs. Finally, the five most significant genes in the M1CM group were PLK1, KIF20A, RRM2, CDC20, UBE2C and those in the M2CM groups were RRM2, CCNB1, CDC20, PLK1, and UBE2C. IDD, intervertebral disc degeneration; IVD, intervertebral disc.
